Type: synthetic organic, approved drug

Targets:
- Peroxisome proliferator-activated receptor-γ [PPARG] (antagonist; pIC50 5.5; human; PMID 26451138)
- Retinoid X receptor-α [RXRA] (agonist, family selective; pIC50 7.4; human; PMID 10637371, 10052980, 8071941)
- Retinoid X receptor-β [RXRB] (agonist, family selective; pIC50 7.7; human; PMID 10637371, 10052980, 8071941)
- Retinoid X receptor-γ [RXRG] (agonist, family selective; pIC50 7.5; human; PMID 10637371, 10052980, 8071941)

Ligand: bexarotene